Fig5Aup.ode (SBML model, repository matthiaskoenig/sbmlutils)

XPP model
This model was converted from XPP ode format to SBML using sbmlutils-0.1.5a6.
# Kuznetsova and Deth, JCN, 2007 # 10-cell model: 8 E cells (Ve1, Ve2, ...Ve8) and 2 I (Vi1, Vi2) cells reciprocally connected # variables: V-voltage, R-K channel, C-Ca channel, H- Ca dependent K chanel, S,F - synapse
init Ve1=-0.75 Ve2=-0.745 Ve3=-0.73 Ve4=-0.74 Ve5=-0.72 Ve6=-0.735 Ve7=-0.71 Ve8=-0.715 init Vi1=-0.75 Vi2=-0.71 init Re[1..8]=0.26 init Ce[1..8]=0.1 init He[1..8]=0.1 init Ri[1..2]=0.26 init Ci[1..2]=0.1
par Ie=0.6 #continuos input in all E cells, no in I cells par GCe=0.1, GCi=0.25 par GHe=4.0 par TRe[1]=4.0 par TRe[2]=4.1 par TRe[3]=4.3 par TRe[4]=4.1 par TRe[5]=4.2 par TRe[6]=4.35 par TRe[7]=4.4 par TRe[8]=4.05 # this is time constant for K channel in E cells, it is varied from 6 to 2
par GSee=0.857 #6/7, 0.857 par GSei=1.5 #6/4 par GSi=3 #from E to E; E to I; and I to E and I to I
par TRi[1..2]=1.5 # in I cells, usualy it is not varied
par TSe=2, TSi=8 #par ESe=0, ESi=-0.75 #excit=0 inhib=-0.75 par W=-0.1
AlE=Se1+Se2+Se3+Se4+Se5+Se6+Se7+Se8 AlI=Si1+Si2
Fe[1..8]'=(1/TSe)*(-Fe[j]+heav(Ve[j]-W)) Se[1..8]'=(1/TSe)*(-Se[j]+Fe[j])
Fi[1..2]'=(1/TSi)*(-Fi[j]+heav(Vi[j]-W)) Si[1..2]'=(1/TSi)*(-Si[j]+Fi[j])
Ve[1..8]'=-Minf(Ve[j])*(Ve[j]-0.5)-26*Re[j]*(Ve[j]+0.95)-GCe*Ce[j]*(Ve[j]-1.2)-GHe*He[j]*(Ve[j]+0.95)-GSi*(Ve[j]+0.75)*AlI-GSee*(Ve[j]+0.0)*(AlE-Se[j])+Ie Re[1..8]'=(1/TRe[j])*(-Re[j]+Rinf(Ve[j])) Ce[1..8]'=(1/14)*(-Ce[j]+Cinf(Ve[j])) He[1..8]'=(1/45)*(-He[j]+3*Ce[j])
Vi[1..2]'=-Minf(Vi[j])*(Vi[j]-0.5)-26*Ri[j]*(Vi[j]+0.95)-GCi*Ci[j]*(Vi[j]-1.2)-GSi*(Vi[j]+0.75)*(AlI-Si[j])-GSei*(Vi[j]+0.0)*AlE Ri[1..2]'=(1/TRi[j])*(-Ri[j]+Rinf(Vi[j])) Ci[1..2]'=(1/14)*(-Ci[j]+Cinf(Vi[j]))
Cinf(V)=8*(V+0.725)^2 Minf(V)=17.8+47.6*V+33.8*V*V Rinf(V)=1.24+3.7*V+3.2*V*V
aux n=(Ve1+Ve2+Ve3+Ve4+Ve5+Ve6+Ve7+Ve8)/8.
@ METHOD=stiff, TOLERANCE=.00001 @ MAXSTOR=400000, TOTAL=1000, XP=t,YP=n, BELL=0 @ xmin=0.0,xmax=1000,ymin=-1,ymax=0.5 @ DT=0.01, xlo=0.0,ylo=-1.0,xhi=1000,yhi=0.5,bound=30000
done
This file has been produced by sbmlutils.
Copyright © 2017 Matthias Koenig
Redistribution and use of any part of this model, with or without modification, are permitted provided that the following conditions are met:
Redistributions of this SBML file must retain the above copyright notice, this list of conditions and the following disclaimer.
Redistributions in a different form must reproduce the above copyright notice, this list of conditions and the following disclaimer in the documentation and/or other materials provided with the distribution.


Rules and equations
- AlE = Se1 + Se2 + Se3 + Se4 + Se5 + Se6 + Se7 + Se8
- AlI = Si1 + Si2
- (variable not named in the file) = 8 * (V + 0.725)^2
- (variable not named in the file) = 17.8 + 47.6 * V + 33.8 * V * V
- (variable not named in the file) = 1.24 + 3.7 * V + 3.2 * V * V
- n = (Ve1 + Ve2 + Ve3 + Ve4 + Ve5 + Ve6 + Ve7 + Ve8) / 8

Functions
- max(x, y) = {x if x > y; otherwise y}
- min(x, y) = {x if x < y; otherwise y}
- heav(x) = {0 if x < 0; 1 if x > 0}

Parameters
Ve1 = -0.75; Ve2 = -0.745; Ve3 = -0.73; Ve4 = -0.74; Ve5 = -0.72; Ve6 = -0.735; Ve7 = -0.71; Ve8 = -0.715; Vi1 = -0.75; Vi2 = -0.71; Ie = 0.6; GCe = 0.1
GCi = 0.25; GHe = 4; GSee = 0.857; GSei = 1.5; GSi = 3; TSe = 2; TSi = 8; W = -0.1